MNXR167066: reaction in the MetaNetX namespace

Reaction: reduced [NADPH--hemoprotein reductase] (MNXM1090405) + 30-hydroxy-11-oxo-beta-amyrin (MNXM734948) + O2 (MNXM735438) = oxidized [NADPH--hemoprotein reductase] (MNXM1090406) + glycyrrhetaldehyde (MNXM741708) + 2 H2O (WATER)
Not balanced or not checked.

The same reaction in each source database:
- Rhea 35507: 30-hydroxy-11-oxo-beta-amyrin + reduced [NADPH--hemoprotein reductase] + O2 = glycyrrhetaldehyde + oxidized [NADPH--hemoprotein reductase] + 2 H2O + H(+)
